Caption: Model for fatty acid metabolism in S. aureus. The bacterium can synthesize fatty acids through the fatty acid biosynthetic pathway (Fab, FASII) from malonyl-CoA. In addition, S. aureus can supplement fatty acid production for lipid synthesis with the use of exogenous fatty acids through the fatty acid kinase (Fak) complex that consists of two fatty acid binding proteins (FakB1 and FakB2) and FakA. These fatty acids can then be incorporated into the phospholipid bilayer. Alternatively, exogenous fatty acids are processed through fatty acid degradation (FAD), where the generation of acetyl-CoA could also supplement FASII. CcpA represses (red line) the expression of secondary metabolic processes such as the fadXDEBA operon. Produced using bioRender
Paper: Characterizing the Staphylococcus aureus fatty acid degradation operon. Cindy Menjivar, et al. J Bacteriol. 2025 Aug;207(8). PMC12369327, F7
Pathway figure: Fatty acid metabolism in S
